Il11
Organism: Mus musculus
Protein name: Interleukin-11

Receptors in cell-cell communication lists:
Il6st (Interleukin-6 receptor subunit beta): listed by Baccin 2020, Cain 2020, CellTalkDB, ConnectomeDB2025, Ding 2016, NicheNet v1, OmniPath ligrecextra, Skelly 2018, Yuzwa 2016; stimulation; Interleukin; secreted ligand; curators' verdict: not expressed; PMID 26826523, 10948192, 7957045, 9560294, 8360477, 9143707, 37985757, 28232471
Il11ra1 (Interleukin-11 receptor subunit alpha-1): listed by Baccin 2020, Cain 2020, CellTalkDB, ConnectomeDB2025, NicheNet v1, OmniPath ligrecextra, Yuzwa 2016; stimulation; Interleukin; secreted ligand; curators' verdict: not expressed; PMID 20797312, 10504396, 7670098, 10948192, 34108253, 7957045, 8940087, 16189514, 26551460, 37985757, 23331499, 12740032
Il11ra1+Il6st: listed by CellChatDB v2, LIANA mouse consensus; IL6 signalling; secreted signaling; KEGG: mmu04060
Il11ra2 (Interleukin-11 receptor subunit alpha-2): listed by OmniPath ligrecextra; stimulation; PMID 8940087, 10948192, 7670098, 10504396, 16189514, 26551460, 37985757, 23331499, 12740032
Il11ra2+Il6st: listed by CellChatDB v2; IL6 signalling; secreted signaling; KEGG: mmu04060
Il6ra (Interleukin-6 receptor subunit alpha): listed by LIANA mouse consensus